Pathway figure: Beclin-1-independent autophagy positively regulates internal ribosomal entry site-dependent translation of hypoxia-inducible factor 1A under nutrient deprivation
Paper: Beclin-1-independent autophagy positively regulates internal ribosomal entry site-dependent translation of hypoxia-inducible factor 1α under nutrient deprivation. Ching-An Wu, et al. Oncotarget. 2014 Sep;5(17):7525-7539. PMC4202141, Figure 8
Text mining of the figure suggests these Homo sapiens genes: MAPK12, PRKAA1, PRKAB2, PRKAG3, MAPK10, ATG5, PRKAG2, MAPK13, MAPK9, PRKAA2, PRKAB1, HIF1A, PRKAG1, MAPK11, MAPK14, MAPK8

Caption: HBSS starvation induces HIF-1α protein expression through enhancement of IRES activity which is positively regulated by Beclin 1-independent macroautophagy. The Beclin 1-independent macroautophagy is controlled by ROS/AMPK and JNK signaling pathways. Furthermore, p38 which is activated by ROS-mediated AMPK also positively regulates HBSS-induced HIF-1α IRES activity but in a macroautophagy-independent manner. In addition, hypoxia not only stabilizes HIF-1α through inhibition of proteasome degradation pathway, but also induces IRES activity through an ATG5-independent macroautophagy pathway.
